Kinetic measurements of one enzymatic reaction
Rhodococcus erythropolis: NDMA-dependent alcohol dehydrogenase (EC 1.1.99.36), P81747. Source: Nicotinoprotein (NADH-containing) alcohol dehydrogenase from Rhodococcus erythropolis DSM 1069: an efficient catalyst for coenzyme-independent oxidation of a broad spectrum of alcohols and the interconversion of alcohols and aldehydes (PMID 10784035).
  - forward direction; rate law Allosteric feedback inhibition; pH 7, 20 °C; Km(1-Hexanol) 1e-06 M, Vmax/Km(1-Hexanol) 3.633e+04 s^-1 g^-1, concentration(N,N-Dimethyl-4-nitrosoaniline) 2.8e-05 M, Ki(1-Hexanol) 0.00024 M, concentration(1-Hexanol) 1e-06 to 0.2 M, Vmax 3.667e-05 mol s^-1 g^-1

Reaction: 1-Hexanol + N,N-Dimethyl-4-nitrosoaniline <-> Hexanal + 4-(Hydroxylamino)-N,N-dimethylaniline (SABIO-RK)